Pathway figure: Mechanism of TP-induced lung cancer cell inhibition via ribosomal stress initiation
Paper: Triptolide interrupts rRNA synthesis and induces the RPL23-MDM2-p53 pathway to repress lung cancer cells. Juan Wang, et al. Oncol Rep. 2020 Jun;43(6):1863-1874. PMC7160537, F7
Possible Homo sapiens genes, matched automatically to the figure's text: RPL23, MDM2, NUCLEOLIN

Caption: Schematic diagram of the mechanism of TP-induced lung cancer cell inhibition via ribosomal stress initiation. TP induces nucleolus degradation and inhibits 45S rRNA synthesis by reducing the binding of Pol I and UBF to the rDNA promoter. The 18S rRNA degraded by TP disrupts ribosomal synthesis, resulting in the liberation of RPL23. The combination of RPL23 with MDM2 activates p53, which drives apoptosis, growth inhibition and cell cycle arrest. TP, triptolide; Pol I, RNA polymerase I; UBF, upstream binding factor; RPL23, ribosomal protein L23; MDM2, mouse double minute 2; NCL, nucleolin; B23, nucleophosmin; PUMA, p53-upregulated modulator of apoptosis; C, cleaved; p, phosphorylated; r, ribosomal.
